Regulation of TP53 Activity through Acetylation

Organism: Homo sapiens
Source: Reactome R-HSA-6804758; GO: regulation of signal transduction by p53 class mediator (GO:1901796)

Parent pathway: Regulation of TP53 Activity
Child pathways:
- PI5P Regulates TP53 Acetylation

Transcriptional activity of TP53 is positively regulated by acetylation of several of its lysine residues. BRD7 binds TP53 and promotes acetylation of TP53 lysine residue K382 by acetyltransferase EP300 (p300). Acetylation of K382 enhances TP53 binding to target promoters, including CDKN1A (p21), MDM2, SERPINE1, TIGAR, TNFRSF10C and NDRG1 (Bensaad et al. 2010, Burrows et al. 2010. Drost et al. 2010). The histone acetyltransferase KAT6A, in the presence of PML, also acetylates TP53 at K382, and, in addition, acetylates K120 of TP53. KAT6A-mediated acetylation increases transcriptional activation of CDKN1A by TP53 (Rokudai et al. 2013). Acetylation of K382 can be reversed by the action of the NuRD complex, containing the TP53-binding MTA2 subunit, resulting in inhibition of TP53 transcriptional activity (Luo et al. 2000). Acetylation of lysine K120 in the DNA binding domain of TP53 by the MYST family acetyltransferases KAT8 (hMOF) and KAT5 (TIP60) can modulate the decision between cell cycle arrest and apoptosis (Sykes et al. 2006, Tang et al. 2006). Studies with acetylation-defective knock-in mutant mice indicate that lysine acetylation in the p53 DNA binding domain acts in part by uncoupling transactivation and transrepression of gene targets, while retaining ability to modulate energy metabolism and production of reactive oxygen species (ROS) and influencing ferroptosis (Li et al. 2012, Jiang et al. 2015).
Evidence (PubMed): 20660729, 22682249, 20228809, 11099047, 25799988, 23431171, 17189187, 16839880, 17189186

Steps, following the curated links (steps without a link are placed after those that make their inputs):

1. KAT6A and PML bind TP53
The histone acetyltransferase KAT6A, which functions as part of the MOZ/MORF complex (Ullah et al. 2008), associates with TP53 (p53) and PML (Rokudai et al. 2013). KAT6A can independently associate with TP53 and PML, but the presence of PML enhances KAT6A-mediated acetylation of TP53. Phosphorylation of KAT6A by activated AKT inhibits PML binding (Rokudai et al. 2013).
KAT6A-ING5 complex + p-S15,S20-TP53 Tetramer + PML → KAT6A:ING5:MEAF6:BRPF1,(2,3):PML:p-S15,S20-TP53
Takes place in: nucleoplasm
Inhibitors (-): Active AKT
Where:
  KAT6A-ING5 complex = complex of ING5, BRPF1, (BRPF2, 3), MEAF6, KAT6A
  BRPF1, (BRPF2, 3) = any of BRPF1, BRD1, BRPF3
  p-S15,S20-TP53 Tetramer = complex of 4 p-S15,S20-TP53
  p-S15,S20-TP53: with O-phospho-L-serine at 20, O-phospho-L-serine at 15
  KAT6A:ING5:MEAF6:BRPF1,(2,3):PML:p-S15,S20-TP53 = complex of KAT6A-ING5 complex, p-S15,S20-TP53 Tetramer, PML
  Active AKT = any of p-T308,S473-AKT1, p-T309,S474-AKT2, p-T305,S472-AKT3
  p-T308,S473-AKT1: with O-phospho-L-threonine at 308, O-phospho-L-serine at 473
  p-T309,S474-AKT2: with O-phospho-L-threonine at 309, O-phospho-L-serine at 474
  p-T305,S472-AKT3: with O-phospho-L-threonine at 305, O-phospho-L-serine at 472
Evidence (PubMed): 18794358, 23431171
Follows, from another pathway: CHEK2 phosphorylates TP53 (in Stabilization of p53); CHEK1 phosphorylates TP53 (in G2/M DNA damage checkpoint); PLK3 phosphorylates TP53 (in Regulation of TP53 Activity through Phosphorylation)
Leads to: step 2

2. KAT6A acetylates TP53
KAT6A histone acetyltransferase, part of the MOZ/MORF complex, acetylates TP53 (p53) on lysine residues K120 and K382. The acetylation of TP53 by KAT6A is enhanced in the presence of PML and results in increased transcriptional activation of the CDKN1A (p21) gene by TP53 (Rokudai et al. 2013).
KAT6A:ING5:MEAF6:BRPF1,(2,3):PML:p-S15,S20-TP53 + 8 Ac-CoA → 8 CoA + KAT6A:ING5:MEAF6:BRPF1,(2,3):PML:Ac-K120,K382,p-S15,S20-TP53 Tetramer
Takes place in: nucleoplasm
Catalyst: KAT6A:ING5:MEAF6:BRPF1,(2,3):PML:p-S15,S20-TP53, acetyltransferase activity (active unit: KAT6A) (EC 2.3.1)
Where:
  Ac-CoA = acetyl-CoA(4-)
  CoA = coenzyme A(4-)
  KAT6A:ING5:MEAF6:BRPF1,(2,3):PML:Ac-K120,K382,p-S15,S20-TP53 Tetramer = complex of Ac-K120,K382,p-S15,S20-TP53 Tetramer, KAT6A-ING5 complex, PML
  Ac-K120,K382,p-S15,S20-TP53 Tetramer = complex of 4 Ac-K120,K382,p-S15,S20-TP53
  Ac-K120,K382,p-S15,S20-TP53: with O-phospho-L-serine at 20, O-phospho-L-serine at 15, N6-acetyl-L-lysine at 120, N6-acetyl-L-lysine at 382
Evidence (PubMed): 23431171
Leads to: step 5

3. BRD7 binds TP53 and EP300
The N-terminal region of BRD7, upstream of its bromodomain that is responsible for interaction with chromatin, binds the C-terminus of TP53 (p53) (Drost et al. 2010, Burrows et al. 2010). BRD7 also binds and can recruit EP300 (p300) to TP53 target promoters CDKN1A and MDM2 (Drost et al. 2010). BRD7 positively regulates transcription of other TP53 targets: SERPINE1, TIGAR (Bensaad et al. 2006), TNFRSF10C and NDGR1, presumably via a similar mechanism as in the case of CDKN1A and MDM2 (Drost et al. 2010, Burrows et al. 2010).
BRD7 + p-S15,S20-TP53 Tetramer + EP300 → BRD7:p-S15,S20-TP53:EP300
Takes place in: nucleoplasm
Where:
  BRD7:p-S15,S20-TP53:EP300 = complex of BRD7, p-S15,S20-TP53 Tetramer, EP300
Evidence (PubMed): 20660729, 20228809, 16839880
Follows, from another pathway: CHEK2 phosphorylates TP53 (in Stabilization of p53); CHEK1 phosphorylates TP53 (in G2/M DNA damage checkpoint); PLK3 phosphorylates TP53 (in Regulation of TP53 Activity through Phosphorylation)
Leads to: step 4

4. BRD7 promotes EP300-mediated acetylation of TP53
BRD7 promotes EP300 (p300)-mediated acetylation of TP53 on lysine residue K382, which enhances binding of TP53 to its target promoters. Also, BRD7 induces EP300-mediated acetylation of histone 3 on lysine residue K10 (also labeled in literature as K9), creating the H3K9 active chromatin mark at CDKN1A and MDM2 promoters (Drost et al. 2010), and possibly other TP53 promoters co-regulated by BRD7, such as SERPINE1, TIGAR, TNFRSF10C and NDRG1.
BRD7:p-S15,S20-TP53:EP300 + 4 Ac-CoA → BRD7:Ac-K382,p-S15,S20-TP53:EP300 + 4 CoA
Takes place in: nucleoplasm
Catalyst: BRD7:p-S15,S20-TP53:EP300, acetyltransferase activity (active unit: EP300) (EC 2.3.1)
Where:
  BRD7:Ac-K382,p-S15,S20-TP53:EP300 = complex of BRD7, Ac-K382,p-S15,S20-TP53 Tetramer, EP300
  Ac-K382,p-S15,S20-TP53 Tetramer = complex of 4 Ac-K382,p-S15,S20-TP53
  Ac-K382,p-S15,S20-TP53: with O-phospho-L-serine at 15, O-phospho-L-serine at 20, N6-acetyl-L-lysine at 382
Evidence (PubMed): 20228809
Leads to: step 5

5. MTA2-NuRD complex deacetylates TP53
MTA2 (PID), a component of the NuRD complex, binds TP53 (p53) and thus targets histone deacetylases of the NuRD complex to TP53. The NuRD complex deacetylates the C-terminus of TP53, including acetylated lysine K382, thus inhibiting TP53 transcriptional activity (Luo et al. 2000).
BRD7:Ac-K382,p-S15,S20-TP53:EP300, KAT6A:ING5:MEAF6:BRPF1,(2,3):PML:Ac-K120,K382,p-S15,S20-TP53 + 4 H2O → 4 acetate + KAT6A:ING5:MEAF6:BRPF1,(2,3):PML:Ac-K120,p-S15,S20-TP53, BRD7:p-S15,S20-TP53:EP300
Takes place in: nucleoplasm
Catalyst: MTA2-NuRD complex, histone deacetylase activity (EC 3.5.1.98)
Where:
  BRD7:Ac-K382,p-S15,S20-TP53:EP300, KAT6A:ING5:MEAF6:BRPF1,(2,3):PML:Ac-K120,K382,p-S15,S20-TP53 = any of BRD7:Ac-K382,p-S15,S20-TP53:EP300, KAT6A:ING5:MEAF6:BRPF1,(2,3):PML:Ac-K120,K382,p-S15,S20-TP53 Tetramer
  KAT6A:ING5:MEAF6:BRPF1,(2,3):PML:Ac-K120,p-S15,S20-TP53, BRD7:p-S15,S20-TP53:EP300 = any of KAT6A:ING5:MEAF6:BRPF1,(2,3):PML:Ac-K120,p-S15,S20-TP53 Tetramer, BRD7:p-S15,S20-TP53:EP300
  KAT6A:ING5:MEAF6:BRPF1,(2,3):PML:Ac-K120,p-S15,S20-TP53 Tetramer = complex of KAT6A-ING5 complex, PML, Ac-K120,p-S15,S20-TP53 Tetramer
  Ac-K120,p-S15,S20-TP53 Tetramer = complex of 4 Ac-K120,p-S15,S20-TP53
  Ac-K120,p-S15,S20-TP53: with O-phospho-L-serine at 20, O-phospho-L-serine at 15, N6-acetyl-L-lysine at 120
  MTA2-NuRD complex = complex of (GATAD2A, GATAD2B), Mi-2, MTA2, RBBP4, HDAC1:HDAC2, RBBP7, MBD3
  (GATAD2A, GATAD2B) = any of GATAD2A, GATAD2B
  Mi-2 = any of CHD4, CHD3
  HDAC1:HDAC2 = complex of HDAC2, HDAC1
Evidence (PubMed): 11099047

6. AKT phosphorylates KAT6A
Activated AKT phosphorylates the histone acetyltransferase KAT6A on threonine residue T369, preventing association of PML with the KAT6A complex and repressing KAT6A-mediated acetylation of TP53 (p53) (Rokudai et al. 2013).
KAT6A-ING5 complex + ATP → ADP + p-T369-KAT6A-ING5 complex
Takes place in: nucleoplasm
Catalyst: Active AKT, protein serine/threonine kinase activity (EC 2.7.11.-)
Where:
  p-T369-KAT6A-ING5 complex = complex of ING5, BRPF1, (BRPF2, 3), p-T369-KAT6A, MEAF6
  p-T369-KAT6A: with O-phospho-L-threonine at 369
Evidence (PubMed): 23431171
Follows, from another pathway: PDPK1 phosphorylates AKT at T308 (in SARS-CoV-2 targets host intracellular signalling and regulatory pathways)

Participating genes (sub-pathways included) (30): AKT1, AKT2, AKT3, BRD1, BRD7, BRPF1, BRPF3, CHD3, CHD4, EP300, GATAD2A, GATAD2B, HDAC1, HDAC2, ING2, ING5, KAT6A, MAP2K6, MBD3, MEAF6, MTA2, PIN1, PIP4K2A, PIP4K2B, PIP4K2C, PIP4P1, PML, RBBP4, RBBP7, TP53